Reaction: adenosine 3',5'-bisphosphate + [Heparan sulfate]-N-sulfoglucosamine = 3'-phosphoadenylyl sulfate + [Heparan sulfate]-glucosamine
Mass and charge balanced.
Compounds:
- adenosine 3',5'-bisphosphate (MNXM1103458; chebi:58343), C10H11N5O10P2, charge -4, SMILES NC1=NC=NC2=C1N=CN2[C@@H]1O[C@H](COP(=O)([O-])[O-])[C@@H](OP(=O)([O-])[O-])[C@H]1O
- [Heparan sulfate]-N-sulfoglucosamine (MNXM738953; keggC:C17142), C26H40N2O36S5*2, charge 0, SMILES [*]O[C@H]1[C@H](O)[C@@H](OS(=O)(=O)O)[C@H](O[C@H]2[C@H](OS(=O)(=O)O)[C@@H](NS(=O)(=O)O)[C@@H](O[C@H]3[C@H](O)[C@@H](OS(=O)(=O)O)[C@H](O[C@H]4[C@H](O)[C@@H](NC(C)=O)[C@@H]([*])O[C@@H]4COS(=O)(=O)O)O[C@@H]3C(=O)O)O[C@@H]2CO)O[C@H]1C(=O)O
- 3'-phosphoadenylyl sulfate (MNXM1104555; chebi:58339), C10H11N5O13P2S, charge -4, SMILES NC1=NC=NC2=C1N=CN2[C@@H]1O[C@H](COP(=O)([O-])OS(=O)(=O)[O-])[C@@H](OP(=O)([O-])[O-])[C@H]1O
- [Heparan sulfate]-glucosamine (MNXM741653; keggC:C17141), C26H40N2O33S4*2, charge 0, SMILES [*]O[C@H]1[C@H](O)[C@@H](OS(=O)(=O)O)[C@H](O[C@H]2[C@H](OS(=O)(=O)O)[C@@H](N)[C@@H](O[C@H]3[C@H](O)[C@@H](OS(=O)(=O)O)[C@H](O[C@H]4[C@H](O)[C@@H](NC(C)=O)[C@@H]([*])O[C@@H]4COS(=O)(=O)O)O[C@@H]3C(=O)O)O[C@@H]2CO)O[C@H]1C(=O)O

The same reaction in each source database:
- KEGG: 3'-Phosphoadenylyl sulfate + [Heparan sulfate]-glucosamine <=> Adenosine 3',5'-bisphosphate + [Heparan sulfate]-N-sulfoglucosamine

Names: 3'-phosphoadenylyl-sulfate:[heparan sulfate]-glucosamine N-sulfotransferase; [heparan sulfate]-glucosamine N-sulfotransferase
EC numbers: 2.8.2.8 ([heparan sulfate]-glucosamine N-sulfotransferase)
Source identifiers: KEGG R02122
MetaNetX MNXR147526
